MNXR188231: Heptosyltransferase II (LPS core synthesis)

Reaction: Heptosyl-heptosyl-kdo2-lipidA + ADP = ADP-L-glycero-beta-D-manno-heptose + H(+) + L-alpha-D-Hep-(1->5)-[alpha-Kdo-(2->4)]-alpha-Kdo-(2->6)-lipid A (E. coli)
Mass and charge balanced.
Compounds:
- Heptosyl-heptosyl-kdo2-lipidA (MNXM1104340; biggM:hhlipa), C124H222N2O51P2, charge -4, SMILES CCCCCCCCCCCCCC(=O)OC(CCCCCCCCCCC)CC(=O)OC1C(NC(=O)CC(CCCCCCCCCCC)OC(=O)CCCCCCCCCCC)C(OCC2OC(OP(=O)([O-])O)C(NC(=O)CC(O)CCCCCCCCCCC)C(OC(=O)CC(O)CCCCCCCCCCC)C2O)OC(COC2(C(=O)[O-])CC(OC3(C(=O)[O-])CC(O)C(O)C(C(O)CO)O3)C(OC3OC(C(O)CO)C(O)C(OC4OC(C(O)CO)C(O)C(O)C4O)C3O)C(C(O)CO)O2)C1OP(=O)([O-])O
- ADP (MNXM40333; chebi:456216), C10H12N5O10P2, charge -3, SMILES NC1=NC=NC2=C1N=CN2[C@@H]1O[C@H](COP(=O)([O-])OP(=O)([O-])[O-])[C@@H](O)[C@H]1O
- ADP-L-glycero-beta-D-manno-heptose (MNXM1108522; chebi:61506), C17H25N5O16P2, charge -2, SMILES NC1=C2N=CN([C@@H]3O[C@H](COP(=O)([O-])OP(=O)([O-])O[C@@H]4O[C@H]([C@@H](O)CO)[C@@H](O)[C@H](O)[C@@H]4O)[C@@H](O)[C@H]3O)C2=NC=N1
- H(+) (MNXM1; mnx:PROTON), H, charge 1, SMILES [H+]
- L-alpha-D-Hep-(1->5)-[alpha-Kdo-(2->4)]-alpha-Kdo-(2->6)-lipid A (E. coli) (MNXM2680; chebi:61502), C117H208N2O45P2, charge -6, SMILES CCCCCCCCCCCCCC(=O)O[C@H](CCCCCCCCCCC)CC(=O)O[C@@H]1[C@@H](NC(=O)C[C@@H](CCCCCCCCCCC)OC(=O)CCCCCCCCCCC)[C@H](OC[C@H]2O[C@H](OP(=O)([O-])[O-])[C@H](NC(=O)C[C@H](O)CCCCCCCCCCC)[C@@H](OC(=O)C[C@H](O)CCCCCCCCCCC)[C@@H]2O)O[C@H](CO[C@]2(C(=O)[O-])C[C@@H](O[C@]3(C(=O)[O-])C[C@@H](O)[C@@H](O)[C@@H]([C@H](O)CO)O3)[C@@H](O[C@H]3O[C@H]([C@@H](O)CO)[C@@H](O)[C@H](O)[C@@H]3O)[C@@H]([C@H](O)CO)O2)[C@H]1OP(=O)([O-])[O-]
EC numbers: 2

The same reaction in each source database:
- BiGG HEPT2 (Heptosyltransferase II (LPS core synthesis)): ADP C10H12N5O10P2 + H+ + Heptosyl-heptosyl-kdo2-lipidA = ADP-L-glycero-D-manno-heptose + Heptosyl-kdo2-lipidA
